MNXR173424: Reduced flavodoxin:dinitrogen oxidoreductase (ATP-hydrolysing)

Reaction: ATP (MNXM3) + N2 (MNXM51036) + 6 Reduced flavodoxin (MNXM727504) + H2O (WATER) = ADP (MNXM40333) + 6 Oxidized flavodoxin (MNXM727220) + 2 NH4(+) (MNXM729302) + phosphate (MNXM9)
Not balanced or not checked.
EC numbers: 1.19.6.1 (nitrogenase (flavodoxin))

The same reaction in each source database:
- ModelSEED rxn15526 (Reduced flavodoxin:dinitrogen oxidoreductase (ATP-hydrolysing); R05186): H2O + ATP + N2 + 6 Reduced flavodoxin = ADP + Phosphate + 2 NH3 + 6 Oxidized flavodoxin
